UBL7: innate immunity interactions
Curated in InnateDB. Organism: Homo sapiens.

- AP2B1 interacts with UBL7 (physical association). two hybrid, PMID 25416956
- UBL7 physically interacts with UBC (physical interaction). protein array, PMID 19285159; pull down, PMID 19285159